Perphenazine
KEGG drug group DG00875

## Class
  Neuropsychiatric agent
  DG01478  Dopamine antagonist
  DG01474  Dopamine D2-receptor antagonist
  DG03200  Antipsychotic agent
  DG01905  Phenothiazine antipsychotics
  Metabolizing enzyme substrate
  DG01644  CYP2D6 substrate

## Members
  D00503  Perphenazine (JP18/USP/INN)  <JP/US>
  D02037  Perphenazine maleate (JP18)  <JP>
  D04038  Perphenazine fendizoate (JAN)  <JP>
  D04965  Perphenazine hydrochloride  <JP>
  D08341  Perphenazine decanoate
  D08342  Perphenazine enantate

## Comment
  ATC code: N05AB03
